Predicted human protein complexes, hu.MAP 2.0, confidence level 4 of 5 (1 is the highest)

Complex 04296: CELF3, CELF5
Complex 04300: SLC25A38, SLC25A51, MRAP2
Complex 04302: ZNF423, RSC1A1, ZG16B
Complex 04306: POLL, ACY1, QNG1
Complex 04308: CYP2W1, HSPA1L
Complex 04309: TACC3, ARX
Complex 04310: DNAJC17, DNAJC2, EIF2A, SUMF2
Complex 04313: PPP4R1, PPP4C, CCDC6, LZTS3
Complex 04318: SDCCAG8, PIWIL3, SCARA3, IKBKG, LARS1
Complex 04321: C19orf53, BAZ2A
Complex 04322: VAMP8, SYPL1, VAMP2
Complex 04328: NECTIN4, C6orf62
Complex 04329: STAM2, HGS
Complex 04340: RWDD1, DRG2
Complex 04345: LRRC23, AK9
Complex 04348: TAFAZZIN, CNTNAP3, FUT11
Complex 04358: TRAF3IP2, HIPK2, QPRT
Complex 04361: CHMP4B, CHMP1A
Complex 04366: PRIM1, POLA1, PRIM2, POLA2
Complex 04368: KANSL3, PHF20
Complex 04373: ARHGDIB, PPP3R1, PPP3CB, PPP3CC, PPP3CA, RCAN2, ARMT1, RCAN1, RCAN3
Complex 04380: FAM162A, FBLN7, MCUB, ASPH, MCU
Complex 04392: SCCPDH, CRIPT, USP13
Complex 04394: SCARF2, SPINT2
Complex 04396: TRIM39, ZNF621
Complex 04399: TMEM231, B9D2, B9D1, MKS1
Complex 04400: TAGLN2, COTL1, MDH2, PMP2, CPOX, RIDA
Complex 04401: ARHGEF17, RASL12, RERG
Complex 04403: PPP1R1A, ANXA8, NCSTN, ACTA1, DMC1
Complex 04407: BAIAP2L1, GOLPH3L, GPRC5C, NMT2
Complex 04413: GTF2E1, GTF2E2, SPOCK1, NHSL1
Complex 04419: CHORDC1, BLVRB, KDM4B, PCYT2, LAP3, RAC1
Complex 04420: FAM217B, TFAP4, CD209, PEX5, NEU2
Complex 04421: SNRNP200, SNRNP40, CCDC88B, CD2BP2, SNRPD2, TXNL4A, LRRC47, PRPF31, SNRPB, SNRPG, SART3, DDX23, PRPF3, PQBP1, PRPF6, SNRPE, PRPF4, USP39, SART1, TUT1, GGCT, LSM6
Complex 04423: ZBTB14, HUS1B, RAD9A, HUS1, RAD1
Complex 04426: PRMT6, TFCP2, UBP1
Complex 04428: TMPRSS11B, ADAM33, CD1E
Complex 04429: SMURF2, SMURF1, SMAD5, MARS2, SMAD1
Complex 04434: HLA-DOA, HTR3A, OCA2
Complex 04435: TUBB2B, CAPS, ARL2